Reaction: ATP (MNXM3) + Deoxy-UDP (MNXM507654) = ADP (MNXM40333) + dUTP (MNXM452)
Not balanced or not checked.

The same reaction in each source database:
- ModelSEED: ATP + Deoxy-UDP = ADP + dUTP

Names: dUDP Kinase; JM_Cre_476; JM_Cre_478; JM_Cre_480; nucleoside-diphosphate kinase
EC numbers: 2.7.4.6 (nucleoside-diphosphate kinase)
Source identifiers: ModelSEED rxn34048, ModelSEED rxn34049, ModelSEED rxn34050
MetaNetX MNXR180527
